Ethanol biosynthesis via fermentation pathway in Zymomonas mobilis subsp. mobilis (strain ATCC 31821 / ZM4 / CP4)

Class: Alcohol metabolism

Member: Alcohol dehydrogenase 1, gene adhA (ZMO1236), UniProt P20368, EC 1.1.1.1
  a primary alcohol + NAD(+) = an aldehyde + NADH + H(+) [RHEA:10736]
  a secondary alcohol + NAD(+) = a ketone + NADH + H(+) [RHEA:10740]
  Cofactors: Zn(2+)
  Regulation: Inhibited by ethanol.
